CHRM4 (cholinergic receptor, muscarinic 4)
Signalling relations curated in SPIKE. Organism: Homo sapiens.

Member of: Rhodopsin-alpha (family)